UDP-N-acetyl-alpha-D-glucosamine biosynthesis in Vibrio vulnificus (strain YJ016)

Class: Nucleotide-sugar biosynthesis

Sub-pathway: N-acetyl-alpha-D-glucosamine 1-phosphate from alpha-D-glucosamine 6-phosphate (route II)
Step 2 of 2: Bifunctional protein GlmU, gene glmU (VV3249), UniProt Q7MGI2, EC 2.7.7.23, 2.3.1.157
  alpha-D-glucosamine 1-phosphate + acetyl-CoA = N-acetyl-alpha-D-glucosamine 1-phosphate + CoA + H(+) [RHEA:13725]
  N-acetyl-alpha-D-glucosamine 1-phosphate + UTP + H(+) = UDP-N-acetyl-alpha-D-glucosamine + diphosphate [RHEA:13509]
  Cofactors: Mg(2+)
  Location: Cytoplasm
  Evidence for the pathway: by sequence model

Sub-pathway: UDP-N-acetyl-alpha-D-glucosamine from N-acetyl-alpha-D-glucosamine 1-phosphate
Step 1 of 1: Bifunctional protein GlmU, gene glmU (VV3249), UniProt Q7MGI2, EC 2.7.7.23, 2.3.1.157
  alpha-D-glucosamine 1-phosphate + acetyl-CoA = N-acetyl-alpha-D-glucosamine 1-phosphate + CoA + H(+) [RHEA:13725]
  N-acetyl-alpha-D-glucosamine 1-phosphate + UTP + H(+) = UDP-N-acetyl-alpha-D-glucosamine + diphosphate [RHEA:13509]
  Cofactors: Mg(2+)
  Location: Cytoplasm
  Function: Catalyzes the last two sequential reactions in the de novo biosynthetic pathway for UDP-N-acetylglucosamine (UDP-GlcNAc). The C-terminal domain catalyzes the transfer of acetyl group from acetyl coenzyme A to glucosamine-1-phosphate (GlcN-1-P) to produce N-acetylglucosamine-1-phosphate (GlcNAc-1-P), which is converted into UDP-GlcNAc by the transfer of uridine 5-monophosphate (from uridine 5-triphosphate), a reaction catalyzed by the N-terminal domain.
  Evidence for the pathway: by sequence model
